Organism: Clostridium tetani (strain Massachusetts / E88)

Sub-pathway: deamido-NAD(+) from nicotinate D-ribonucleotide
Step 1 of 1: Probable nicotinate-nucleotide adenylyltransferase, gene nadD (CTC_02055), UniProt Q892N9, EC 2.7.7.18
  nicotinate beta-D-ribonucleotide + ATP + H(+) = deamido-NAD(+) + diphosphate [RHEA:22860]
  Evidence for the pathway: by sequence model

Pathway: NAD(+) biosynthesis (cofactor biosynthesis) in Clostridium tetani (strain Massachusetts / E88).
